MNXR161645: Phospholipid: diacylglycerol acyltransferase (14:0/20:5(5Z,8Z,11Z,14Z,17Z)/18:3(6Z,9Z,12Z))

Reaction: 1,2-Diacyl-sn-glycerol(14:0/20:5(5Z,8Z,11Z,14Z,17Z)) (MNXM1091508) + Phosphatidylcholine(16:0/18:3(6Z,9Z,12Z)) (MNXM1093724) = 1-16:0-2-lysophosphatidylcholine (MNXM1091649) + Triacylglycerol (14:0/20:5(5Z,8Z,11Z,14Z,17Z)/18:3(6Z,9Z,12Z)) (MNXM1094167)
Not balanced or not checked.
Compounds:
- 1,2-Diacyl-sn-glycerol(14:0/20:5(5Z,8Z,11Z,14Z,17Z)) (MNXM1091508; biggM:12dgr140205n3)
- Phosphatidylcholine(16:0/18:3(6Z,9Z,12Z)) (MNXM1093724; biggM:pc160183n6)
- 1-16:0-2-lysophosphatidylcholine (MNXM1091649; biggM:1agpc160)
- Triacylglycerol (14:0/20:5(5Z,8Z,11Z,14Z,17Z)/18:3(6Z,9Z,12Z)) (MNXM1094167; biggM:tag140205n3183n6)

The same reaction in each source database:
- BiGG PLDAGAT_MYRS_EPA_GLNA_PC_2_c (Phospholipid: diacylglycerol acyltransferase (14:0/20:5(5Z,8Z,11Z,14Z,17Z)/18:3(6Z,9Z,12Z))): 1-16:0-2-lysophosphatidylcholine + Triacylglycerol (14:0/20:5(5Z,8Z,11Z,14Z,17Z)/18:3(6Z,9Z,12Z)) = 1,2-Diacyl-sn-glycerol(14:0/20:5(5Z,8Z,11Z,14Z,17Z)) + Phosphatidylcholine(16:0/18:3(6Z,9Z,12Z))
